One subsystem of iYali, a genome-scale metabolic model of Yarrowia lipolytica: 2 reactions.

1. 1-phosphatidyl-1D-myo-inositol 4,5-bisphosphate transport, cell envelope-cytoplasm
   1-phosphatidyl-1D-myo-inositol 4,5-bisphosphate [cell envelope] ⇌ 1-phosphatidyl-1D-myo-inositol 4,5-bisphosphate [cytoplasm]
   Note: Collapsed lipid metabolism

2. 1-phosphatidyl-1D-myo-inositol 4-phosphate transport, cell envelope-cytoplasm
   1-phosphatidyl-1D-myo-inositol 4-phosphate [cell envelope] ⇌ 1-phosphatidyl-1D-myo-inositol 4-phosphate [cytoplasm]
   Note: Collapsed lipid metabolism

Subsystem: Transport, envelope